Candidate Homo sapiens genes, from OCR of the figure and alias matching: TH, IKBKG, GSDMD

Paper: PMC12204016
Pathway figure: Expression of exosome miR-30a-3p was up-regulated in the lead (Pb)-exposed group, suggesting that the abnormal expression of exosome miR-30a-3p derived from osteoclasts may be involved in the Pb-exposed group
